# Clavamycin E
KEGG compound C17365

[Properties]
* Formula: C11H17N3O6
* Exact mass: 287.1117
* Mol weight: 287.2692

[Cross-references]
* PubChem: 96023718
* ChEBI: 81034
* NIKKAJI: J41.471I
